Organism: Streptococcus pneumoniae serotype 19F (strain G54)

Member: Glycerol-3-phosphate dehydrogenase [NAD(P)+], gene gpsA (SPG_2029), UniProt B5E399, EC 1.1.1.94
  dihydroxyacetone phosphate + NADH + H(+) => sn-glycerol 3-phosphate + NAD(+) [RHEA:11092]
  dihydroxyacetone phosphate + NADPH + H(+) => sn-glycerol 3-phosphate + NADP(+) [RHEA:11096]
  Location: Cytoplasm
  Evidence for the pathway: by sequence model

Pathway: glycerophospholipid metabolism (membrane lipid metabolism) in Streptococcus pneumoniae serotype 19F (strain G54).
